# receptor tyrosine-protein kinase erbB-4
KEGG ortholog K05085
Symbol: ERBB4, HER4
EC: 2.7.10.1

[Pathways]
* MAPK signaling pathway (map04010)
* ErbB signaling pathway (map04012)
* Calcium signaling pathway (map04020)
* PI3K-Akt signaling pathway (map04151)
* Amyotrophic lateral sclerosis (map05014)
* Proteoglycans in cancer (map05205)

[Diseases]
* Amyotrophic lateral sclerosis (ALS) (H00058)

[Functional classification]
* KEGG Orthology (KO) > Brite Hierarchies > Protein families: metabolism > Protein kinases
* Enzymes > 2. Transferases > 2.7  Transferring phosphorus-containing groups > 2.7.10  Protein-tyrosine kinases > 2.7.10.1  receptor protein-tyrosine kinase
* Protein kinases > Receptor tyrosine kinases (RTK) > EGFR family [OT]

[Genes in model organisms]
* Homo sapiens (human): ERBB4
* Mus musculus (house mouse): Erbb4
* Rattus norvegicus (rat): Erbb4
* Danio rerio (zebrafish): erbb4a, si:ch73-383l1.1, erbb4b

[References]
* Plowman GD et al. Ligand-specific activation of HER4/p180erbB4, a fourth member of the epidermal growth factor receptor family. Proc Natl Acad Sci U S A 90:1746-50 (1993) PMID:8383326
* Holbro T and Hynes NE. ErbB receptors: directing key signaling networks throughout life. Annu Rev Pharmacol Toxicol 44:195-217 (2004) doi:10.1146/annurev.pharmtox.44.101802.121440
* Citri A and Yarden Y. EGF-ERBB signalling: towards the systems level. Nat Rev Mol Cell Biol 7:505-16 (2006) doi:10.1038/nrm1962
